ferroxamine in an organism that the file does not name
Subsystem of OptFlux repository model iBif452, a genome-scale metabolic model of an organism that the file does not name. It holds 5 reactions and 1 gene.

- ATP_C10H16N5O13P3 [cytosol] + H2O_H2O [cytosol] + ferroxamine [extraorganism] -> ADP_C10H15N5O10P2 [cytosol] + H+ [cytosol] + Phosphate_H3O4P [cytosol] + ferroxamine [cytosol]. ferroxamine transport via ABC system (periplasm), encoded by BIFADO_01254.
- Flavin adenine dinucleotide reduced_C27H35N9O15P2 + 2 ferroxamine -> 2 H+ + Flavin adenine dinucleotide oxidized_C27H33N9O15P2 + 2 Fe2+_Fe + 2 ferroxamine minus Fe(3)_C25H46N6O8 in the cytosol. ferroxamine reductase, encoded by BIFADO_01254.
- H+ [extraorganism] + ferroxamine minus Fe(3)_C25H46N6O8 [cytosol] -> H+ [cytosol] + ferroxamine minus Fe(3)_C25H46N6O8 [extraorganism]. ferroxamine (minus Fe3) secretion (to periplasm), encoded by BIFADO_01254.
- Reduced FMN_C17H21N4O9P + 2 ferroxamine -> 2 H+ + FMN_C17H21N4O9P + 2 Fe2+_Fe + 2 ferroxamine minus Fe(3)_C25H46N6O8 in the cytosol. ferroxamine reductase, encoded by BIFADO_01254.
- Reduced riboflavin_C17H22N4O6 + 2 ferroxamine -> 2 H+ + Riboflavin_C17H20N4O6 + 2 Fe2+_Fe + 2 ferroxamine minus Fe(3)_C25H46N6O8 in the cytosol. ferroxamine reductase, encoded by BIFADO_01254.